Relations of Homo sapiens DIAPH3 in Comparative Toxicogenomics Database, through Pathway Commons
Gene-to-gene relations here were derived automatically, often by joining two papers through a shared chemical. They need not mean that one gene acts on the other.

DIAPH3 has its expression controlled by INS [PMID 28628672].
DIAPH3 has its state changed by OGA.
DIAPH3 is affected by (-)-epigallocatechin 3-gallate [PMID 22079256]; 2,3,7,8-tetrachlorodibenzodioxine [PMID 21570461, 22298810, 26377647]; 3-isobutyl-1-methyl-7H-xanthine [PMID 28628672]; 4,4'-sulfonyldiphenol [PMID 28628672, 31601247]; Arsenic Trioxide [PMID 20458559]; Dasatinib [PMID 20579391]; Delta(9)-tetrahydrocannabinol [PMID 29691375]; Enterolactone [PMID 19167446]; FR900359 [PMID 37730182]; MeIQx [PMID 20816883]; N-Nitrosopyrrolidine [PMID 32234424]; N-methyl-4-phenylpyridinium [PMID 24810058]; PhIP [PMID 20816883]; Resveratrol [PMID 19167446]; aflatoxin B1 [PMID 20106945, 27153756]; all-trans-retinoic acid [PMID 33167477]; aristolochic acid A [PMID 33212167]; atrazine [PMID 22378314, 31315571]; azathioprine [PMID 22623647]; benzo[a]pyrene [PMID 15034205, 20106945, 21632981, 26238291, 32234424, 32417428 and 1 more]; benzo[a]pyrene diol epoxide I [PMID 19150397, 20382639]; bisphenol A [PMID 25181051, 29275510, 31601247, 32145629]; caffeine [PMID 35688186]; calcitriol [PMID 21592394]; chromium(6+) [PMID 30690063].
DIAPH3 is affected by cisplatin [PMID 22023808, 27392435]; copper(II) sulfate [PMID 19549813]; coumestrol [PMID 19167446]; cyclosporin A [PMID 25562108, 27989131]; dexamethasone [PMID 28628672]; enzyme inhibitor [PMID 23301498]; ethyl methanesulfonate [PMID 23649840]; formaldehyde [PMID 23649840]; indometacin [PMID 28628672]; lucanthone [PMID 21148553]; methyl methanesulfonate [PMID 23649840]; methylmercury chloride [PMID 28001369]; paracetamol [PMID 22230336, 29067470, 33387578]; potassium chromate [PMID 22079256, 22714537]; potassium dichromate [PMID 23718831]; progesterone [PMID 21795739]; propanal [PMID 26079696]; ribonucleotide; silicon dioxide [PMID 23806026, 25895662]; sodium arsenite [PMID 29301061, 29361514]; sunitinib [PMID 31533062]; temozolomide [PMID 31758290]; testosterone [PMID 21592394]; troglitazone [PMID 19140230]; urethane [PMID 28818685].
DIAPH3 is affected by valproic acid [PMID 25979313, 29154799]; zoledronic acid [PMID 24714768].